EC 3.5.4.9: methenyltetrahydrofolate cyclohydrolase (part 2 of 2)

Reaction catalysed:
- (6R)-5,10-methenyltetrahydrofolate + H2O = (6R)-10-formyltetrahydrofolate + H(+)
Class: Hydrolases (EC 3.-.-.-) > Acting on carbon-nitrogen bonds, other than peptide bonds (EC 3.5.-.-) > In cyclic amidines (EC 3.5.4.-)
Rhea reactions: (6R)-5,10-methenyltetrahydrofolate + H2O = (6R)-10-formyltetrahydrofolate + H(+) (RHEA:23700)
Cofactors recorded on its proteins: Mg(2+) (9)
Pathways recorded on its proteins:
- One-carbon metabolism; tetrahydrofolate interconversion (817)
- One-carbon metabolism; formaldehyde assimilation via serine pathway (1)

- Listeria monocytogenes serotype 4b (strain F2365): folD (Q71ZW2)
- Listeria monocytogenes serovar 1/2a (strain ATCC BAA-679 / EGD-e): folD (Q8Y7C5)
- Listeria welshimeri serovar 6b (strain ATCC 35897 / DSM 20650 / CCUG 15529 / CIP 8149 / NCTC 11857 / SLCC 5334 / V8): folD (A0AIG1)
- Lysinibacillus sphaericus (strain C3-41): folD (B1HRX9)
- Macrococcoides caseolyticum (strain JCSC5402) (Macrococcus caseolyticus): folD (B9EAY2)
- Magnetococcus marinus (strain ATCC BAA-1437 / JCM 17883 / MC-1): folD (A0LE04)
- Malacoplasma penetrans (strain HF-2) (Mycoplasma penetrans): folD (Q8EV80)
- Mannheimia succiniciproducens (strain KCTC 0769BP / MBEL55E): folD (Q65RF1)
- Maricaulis maris (strain MCS10) (Caulobacter maris): folD (Q0ATP0)
- Maridesulfovibrio salexigens (strain ATCC 14822 / DSM 2638 / NCIMB 8403 / VKM B-1763) (Desulfovibrio salexigens): folD (C6BSL6)
- Marinobacter nauticus (strain ATCC 700491 / DSM 11845 / VT8) (Marinobacter aquaeolei): folD (A1U1Q5)
- Marinomonas sp. (strain MWYL1): folD (A6W1T1)
- Mesoplasma florum (strain ATCC 33453 / NBRC 100688 / NCTC 11704 / L1) (Acholeplasma florum): folD (Q6F1V0)
- Mesorhizobium japonicum (strain LMG 29417 / CECT 9101 / MAFF 303099) (Mesorhizobium loti (strain MAFF 303099)): folD1 (Q989A7), folD2 (Q987T6)
- Metamycoplasma arthritidis (strain 158L3-1) (Mycoplasma arthritidis): folD (B3PMJ8)
- Methanococcoides burtonii (strain DSM 6242 / NBRC 107633 / OCM 468 / ACE-M): folD (Q12V26)
- Methanoculleus marisnigri (strain ATCC 35101 / DSM 1498 / JR1): folD (A3CWL0)
- Methanoregula boonei (strain DSM 21154 / JCM 14090 / 6A8): folD (A7IAE1)
- Methanosarcina acetivorans (strain ATCC 35395 / DSM 2834 / JCM 12185 / C2A): folD (Q8TK95)
- Methanosarcina barkeri (strain Fusaro / DSM 804): folD (Q46A53)
- Methanosarcina mazei (strain ATCC BAA-159 / DSM 3647 / Goe1 / Go1 / JCM 11833 / OCM 88) (Methanosarcina frisia): folD (Q8PZQ1)
- Methanosphaerula palustris (strain ATCC BAA-1556 / DSM 19958 / E1-9c): folD (B8GG34)
- Methanospirillum hungatei JF-1 (strain ATCC 27890 / DSM 864 / NBRC 100397 / JF-1): folD (Q2FR55)
- Methanothrix thermoacetophila (strain DSM 6194 / JCM 14653 / NBRC 101360 / PT) (Methanosaeta thermophila): folD (A0B8J7)
- Methylibium petroleiphilum (strain ATCC BAA-1232 / LMG 22953 / PM1): folD (A2SHP8)
- Methylobacillus flagellatus (strain ATCC 51484 / DSM 6875 / VKM B-1610 / KT): folD (Q1GXE6)
- Methylorubrum extorquens (strain ATCC 14718 / DSM 1338 / JCM 2805 / NCIMB 9133 / AM1) (Methylobacterium extorquens): fchA (Q49135)
- Methylorubrum extorquens (strain CM4 / NCIMB 13688) (Methylobacterium extorquens): folD (Q9X7F6)
- Micrococcus luteus (strain ATCC 4698 / DSM 20030 / JCM 1464 / CCM 169 / CCUG 5858 / IAM 1056 / NBRC 3333 / NCIMB 9278 / NCTC 2665 / VKM Ac-2230) (Micrococcus lysodeikticus): folD (C5C958)
- Microcystis aeruginosa (strain NIES-843 / IAM M-2473): folD (B0JUP8)
- Moorella thermoacetica (strain ATCC 39073 / JCM 9320): folD (Q2RIB4)
- Mus musculus (Mouse): Mthfd1 (Q922D8), Mthfd2l (D3YZG8), Mthfd2 (P18155)
- Mycobacterium avium (strain 104): folD (A0QKM1)
- Mycobacterium bovis (strain ATCC BAA-935 / AF2122/97): folD (Q7TWN0)
- Mycobacterium bovis (strain BCG / Pasteur 1173P2): folD (A1KP49)
- Mycobacterium bovis (strain BCG / Tokyo 172 / ATCC 35737 / TMC 1019): folD (C1AHH2)
- Mycobacterium leprae (strain Br4923): folD (B8ZUV4)
- Mycobacterium leprae (strain TN): folD (O32879)
- Mycobacterium marinum (strain ATCC BAA-535 / M): folD (B2HDR8)
- Mycobacterium sp. (strain JLS): folD (A3PVV6)
- Mycobacterium sp. (strain KMS): folD (A1UC75)
- Mycobacterium sp. (strain MCS): folD (Q1BCR8)
- Mycobacterium tuberculosis (strain ATCC 25177 / H37Ra): folD (A5U830)
- Mycobacterium tuberculosis (strain ATCC 25618 / H37Rv): folD (P9WG81)
- Mycobacterium tuberculosis (strain CDC 1551 / Oshkosh): folD (P9WG80)
- Mycobacterium ulcerans (strain Agy99): folD (A0PNP3)
- Mycobacteroides abscessus (strain ATCC 19977 / DSM 44196 / CCUG 20993 / CIP 104536 / JCM 13569 / NCTC 13031 / TMC 1543 / L948) (Mycobacterium abscessus): folD (B1MG21)
- Mycolicibacterium fortuitum (Mycobacterium fortuitum): folD (Q6RX33)
- Mycolicibacterium gilvum (strain PYR-GCK) (Mycobacterium gilvum (strain PYR-GCK)): folD (A4TET2)
- Mycolicibacterium paratuberculosis (strain ATCC BAA-968 / K-10) (Mycobacterium paratuberculosis): folD (Q73UA5)
- Mycolicibacterium smegmatis (strain ATCC 700084 / mc(2)155) (Mycobacterium smegmatis): folD (A0QSY5)
- Mycolicibacterium vanbaalenii (strain DSM 7251 / JCM 13017 / BCRC 16820 / KCTC 9966 / NRRL B-24157 / PYR-1) (Mycobacterium vanbaalenii): folD (A1T5D0)
- Mycoplasma capricolum subsp. capricolum (strain California kid / ATCC 27343 / NCTC 10154): folD (Q2SRE7)
- Mycoplasma mobile (strain ATCC 43663 / 163K / NCTC 11711) (Mesomycoplasma mobile): folD (Q6KID0)
- Mycoplasma mycoides subsp. mycoides SC (strain CCUG 32753 / NCTC 10114 / PG1): folD (Q6MSL3)
- Mycoplasmoides gallisepticum (strain R(low / passage 15 / clone 2)) (Mycoplasma gallisepticum): folD (Q7NAE4)
- Mycoplasmoides genitalium (strain ATCC 33530 / DSM 19775 / NCTC 10195 / G37) (Mycoplasma genitalium): folD (P47259)
- Mycoplasmoides pneumoniae (strain ATCC 29342 / M129 / Subtype 1) (Mycoplasma pneumoniae): folD (P75096)
- Mycoplasmopsis pulmonis (strain UAB CTIP) (Mycoplasma pulmonis): folD (Q98QV3)
- Mycoplasmopsis synoviae (strain 53) (Mycoplasma synoviae): folD (Q4A6B1)
- Myxococcus xanthus (strain DK1622): folD1 (Q1DA76), folD2 (Q1D7Y2)
- Natranaerobius thermophilus (strain ATCC BAA-1301 / DSM 18059 / JW/NM-WN-LF): folD (B2A532)
- Natronomonas pharaonis (strain ATCC 35678 / DSM 2160 / CIP 103997 / JCM 8858 / NBRC 14720 / NCIMB 2260 / Gabara) (Halobacterium pharaonis): folD (Q3IRX3)
- Nautilia profundicola (strain ATCC BAA-1463 / DSM 18972 / AmH): folD (B9L952)
- Neisseria gonorrhoeae (strain ATCC 700825 / FA 1090): folD (Q5F5D0)
- Neisseria gonorrhoeae (strain NCCP11945): folD (B4RQN5)
- Neisseria meningitidis serogroup A / serotype 4A (strain DSM 15465 / Z2491): folD (Q9JWI9)
- Neisseria meningitidis serogroup B (strain ATCC BAA-335 / MC58): folD (P0C277)
- Neisseria meningitidis serogroup C (strain 053442): folD (A9M068)
- Neisseria meningitidis serogroup C / serotype 2a (strain ATCC 700532 / DSM 15464 / FAM18): folD (A1KWF4)
- Nitratidesulfovibrio vulgaris (strain ATCC 29579 / DSM 644 / CCUG 34227 / NCIMB 8303 / VKM B-1760 / Hildenborough) (Desulfovibrio vulgaris): folD (Q72F91)
- Nitratidesulfovibrio vulgaris (strain DP4) (Desulfovibrio vulgaris): folD (A1VGV4)
- Nitratidesulfovibrio vulgaris (strain DSM 19637 / Miyazaki F) (Desulfovibrio vulgaris): folD (B8DMA9)
- Nitratiruptor sp. (strain SB155-2): folD (A6Q2W6)
- Nitrobacter hamburgensis (strain DSM 10229 / NCIMB 13809 / X14): folD (Q1QQJ9)
- Nitrobacter winogradskyi (strain ATCC 25391 / DSM 10237 / CIP 104748 / NCIMB 11846 / Nb-255): folD (Q3SVE4)
- Nitrosococcus oceani (strain ATCC 19707 / BCRC 17464 / JCM 30415 / NCIMB 11848 / C-107): folD (Q3J8Z0)
- Nitrosomonas europaea (strain ATCC 19718 / CIP 103999 / KCTC 2705 / NBRC 14298): folD (Q82XC3)
- Nitrosomonas eutropha (strain DSM 101675 / C91 / Nm57): folD (Q0AFN2)
- Nitrosopumilus maritimus (strain SCM1): folD (A9A4N5)
- Nitrosospira multiformis (strain ATCC 25196 / NCIMB 11849 / C 71): folD (Q2YC56)
- Nocardia farcinica (strain IFM 10152): folD (Q5YU63)
- Nocardioides sp. (strain ATCC BAA-499 / JS614): folD1 (A1SED2), folD2 (A1SMP7)
- Nostoc punctiforme (strain ATCC 29133 / PCC 73102): folD (B2J442)
- Nostoc sp. (strain PCC 7120 / SAG 25.82 / UTEX 2576): folD (Q8Z086)
- Novosphingobium aromaticivorans (strain ATCC 700278 / DSM 12444 / CCUG 56034 / CIP 105152 / NBRC 16084 / F199): folD (Q2G338)
- Oceanobacillus iheyensis (strain DSM 14371 / CIP 107618 / JCM 11309 / KCTC 3954 / HTE831): folD (Q8EQ43)
- Oenococcus oeni (strain ATCC BAA-331 / PSU-1): folD (Q04FB7)
- Oleidesulfovibrio alaskensis (strain ATCC BAA-1058 / DSM 17464 / G20) (Desulfovibrio alaskensis): folD (Q316P9)
- Opitutus terrae (strain DSM 11246 / JCM 15787 / PB90-1): folD (B1ZYH0)
- Orientia tsutsugamushi (strain Boryong) (Rickettsia tsutsugamushi): folD (A5CF58)
- Orientia tsutsugamushi (strain Ikeda) (Rickettsia tsutsugamushi): folD (B3CTT4)
- Paenarthrobacter aurescens (strain TC1): folD1 (A1R228), folD2 (A1R451)
- Parabacteroides distasonis (strain ATCC 8503 / DSM 20701 / CIP 104284 / JCM 5825 / NCTC 11152): folD (A6L8J2)
- Paraburkholderia phytofirmans (strain DSM 17436 / LMG 22146 / PsJN) (Burkholderia phytofirmans): folD (B2T5N8)
- Paraburkholderia xenovorans (strain LB400): folD (Q13WX0)
- Paracidovorax citrulli (strain AAC00-1) (Acidovorax citrulli): folD (A1TPZ6)
- Paracoccus denitrificans (strain Pd 1222): folD1 (A1B5A7), folD2 (A1BBS1)
- Parafrankia sp. (strain EAN1pec): folD (A8L893)
- Paramagnetospirillum magneticum (strain ATCC 700264 / AMB-1) (Magnetospirillum magneticum): folD (Q2VYZ7)
- Parasynechococcus marenigrum (strain WH8102): folD (Q7TTW4)
- Parvibaculum lavamentivorans (strain DS-1 / DSM 13023 / NCIMB 13966): folD (A7HSV9)
- Pasteurella multocida (strain Pm70): folD (Q9CJR1)
- Pectobacterium atrosepticum (strain SCRI 1043 / ATCC BAA-672) (Erwinia carotovora subsp. atroseptica): folD (Q6D2E6)
- Pectobacterium carotovorum subsp. carotovorum (strain PC1): folD (C6DAX0)
- Pediococcus pentosaceus (strain ATCC 25745 / CCUG 21536 / LMG 10740 / 183-1w): folD (Q03FZ5)
- Pelagibacter ubique (strain HTCC1062): folD (Q4FNW1)
- Pelobacter propionicus (strain DSM 2379 / NBRC 103807 / OttBd1): folD (A1AL91)
- Pelodictyon phaeoclathratiforme (strain DSM 5477 / BU-1): folD (B4SGR4)
- Pelotomaculum thermopropionicum (strain DSM 13744 / JCM 10971 / SI): folD (A5D323)
- Petrotoga mobilis (strain DSM 10674 / SJ95): folD (A9BIV9)
- Phenylobacterium zucineum (strain HLK1): folD (B4RE11)
- Phocaeicola vulgatus (strain ATCC 8482 / DSM 1447 / JCM 5826 / CCUG 4940 / NBRC 14291 / NCTC 11154) (Bacteroides vulgatus): folD (A6L2G2)
- Photobacterium phosphoreum: folD (P51696)
- Photobacterium profundum (strain SS9): folD (Q6LNV7)
- Photorhabdus laumondii subsp. laumondii (strain DSM 15139 / CIP 105565 / TT01) (Photorhabdus luminescens subsp. laumondii): folD (Q7MZH1)
- Picrophilus torridus (strain ATCC 700027 / DSM 9790 / JCM 10055 / NBRC 100828 / KAW 2/3): folD (Q6L046)
- Polaromonas naphthalenivorans (strain CJ2): folD (A1VN60)
- Polaromonas sp. (strain JS666 / ATCC BAA-500): folD (Q12A51)
- Polynucleobacter asymbioticus (strain DSM 18221 / CIP 109841 / QLW-P1DMWA-1) (Polynucleobacter necessarius subsp. asymbioticus): folD (A4SWT5)
- Polynucleobacter necessarius subsp. necessarius (strain STIR1): folD (B1XUA6)
- Pongo abelii (Sumatran orangutan) (Pongo pygmaeus abelii): MTHFD1 (Q5R8P0)
- Porphyromonas gingivalis (strain ATCC BAA-308 / W83): folD (Q7MVE9)
- Prochlorococcus marinus (strain AS9601): folD (A2BRP7)
- Prochlorococcus marinus (strain MIT 9211): folD (A9BB39)
- Prochlorococcus marinus (strain MIT 9215): folD (A8G5D8)
- Prochlorococcus marinus (strain MIT 9301): folD (A3PDH3)
- Prochlorococcus marinus (strain MIT 9303): folD (A2C873)
- Prochlorococcus marinus (strain MIT 9312): folD (Q31AF6)
- Prochlorococcus marinus (strain MIT 9313): folD (Q7TUV8)
- Prochlorococcus marinus (strain MIT 9515): folD (A2BX55)
- Prochlorococcus marinus (strain NATL1A): folD (A2C3L3)
- Prochlorococcus marinus (strain NATL2A): folD (Q46K05)
- Prochlorococcus marinus (strain SARG / CCMP1375 / SS120): folD (Q7TVA3)
- Prochlorococcus marinus subsp. pastoris (strain CCMP1986 / NIES-2087 / MED4): folD (Q7TU81)
- Prosthecochloris aestuarii (strain DSM 271 / SK 413): folD (B4S820)
- Proteus mirabilis (strain HI4320): folD (B4F1G5)
- Protochlamydia amoebophila (strain UWE25): folD (Q6MAH4)
- Pseudoalteromonas atlantica (strain T6c / ATCC BAA-1087): folD (Q15R43)
- Pseudoalteromonas translucida (strain TAC 125): folD (Q3IF52)
- Pseudomonas aeruginosa (strain ATCC 15692 / DSM 22644 / CIP 104116 / JCM 14847 / LMG 12228 / 1C / PRS 101 / PAO1): folD (Q9I2U6)
- Pseudomonas aeruginosa (strain LESB58): folD (B7VB83)
- Pseudomonas aeruginosa (strain UCBPP-PA14): folD (Q02KT7)
- Pseudomonas entomophila (strain DSM 28517 / CCUG 61470 / CECT 7985 / L48): folD (Q1ICB3)
- Pseudomonas fluorescens (strain ATCC BAA-477 / NRRL B-23932 / Pf-5): folD (Q4K9J4)
- Pseudomonas fluorescens (strain Pf0-1): folD (Q3K9W7)
- Pseudomonas paraeruginosa (strain DSM 24068 / PA7) (Pseudomonas aeruginosa (strain PA7)): folD (A6V726)
- Pseudomonas putida (strain ATCC 47054 / DSM 6125 / CFBP 8728 / NCIMB 11950 / KT2440): folD1 (Q88LI7), folD2 (Q88KM5)
- Pseudomonas putida (strain ATCC 700007 / DSM 6899 / JCM 31910 / BCRC 17059 / LMG 24140 / F1): folD (A5W638)
- Pseudomonas putida (strain GB-1): folD1 (B0KJG3), folD2 (B0KLM9)
- Pseudomonas putida (strain W619): folD (B1J675)
- Pseudomonas savastanoi pv. phaseolicola (strain 1448A / Race 6) (Pseudomonas syringae pv. phaseolicola (strain 1448A / Race 6)): folD1 (Q48KZ8), folD2 (Q48HJ1)
- Pseudomonas syringae pv. syringae (strain B728a): folD1 (Q4ZVN1), folD2 (Q4ZUA4)
- Pseudomonas syringae pv. tomato (strain ATCC BAA-871 / DC3000): folD1 (Q87YR0), folD2 (Q883B5)
- Pseudothermotoga lettingae (strain ATCC BAA-301 / DSM 14385 / NBRC 107922 / TMO) (Thermotoga lettingae): folD (A8F7D6)
- Psychrobacter arcticus (strain DSM 17307 / VKM B-2377 / 273-4): folD (Q4FTX6)
- Psychrobacter cryohalolentis (strain ATCC BAA-1226 / DSM 17306 / VKM B-2378 / K5): folD (Q1QD30)
- Psychrobacter sp. (strain PRwf-1): folD (A5WGG4)
- Psychromonas ingrahamii (strain DSM 17664 / CCUG 51855 / 37): folD (A1SUX5)
- Pyrobaculum aerophilum (strain ATCC 51768 / DSM 7523 / JCM 9630 / CIP 104966 / NBRC 100827 / IM2): folD (Q8ZZK1)
- Pyrobaculum arsenaticum (strain DSM 13514 / JCM 11321 / PZ6): folD (A4WMX1)
- Pyrobaculum calidifontis (strain DSM 21063 / JCM 11548 / VA1): folD (A3MXE6)
- Pyrobaculum islandicum (strain DSM 4184 / JCM 9189 / GEO3): folD (A1RQQ5)
- Pyrobaculum neutrophilum (strain DSM 2338 / JCM 9278 / NBRC 100436 / V24Sta) (Thermoproteus neutrophilus): folD (B1YBM2)
- Ralstonia nicotianae (strain ATCC BAA-1114 / GMI1000) (Ralstonia solanacearum): folD (Q8XZ10)
- Ralstonia pickettii (strain 12J): folD (B2UFY4)
- Rattus norvegicus (Rat): Mthfd1 (P27653), Mthfd2l (D3ZUA0)
- Renibacterium salmoninarum (strain ATCC 33209 / DSM 20767 / JCM 11484 / NBRC 15589 / NCIMB 2235): folD (A9WM40)
- Rhizobium etli (strain ATCC 51251 / DSM 11541 / JCM 21823 / NBRC 15573 / CFN 42): folD1 (Q2KCC6), folD2 (Q2JZV0)
- Rhizobium johnstonii (strain DSM 114642 / LMG 32736 / 3841) (Rhizobium leguminosarum bv. viciae): folD (Q1MLB6)
- Rhizobium leguminosarum bv. trifolii: folD (Q93E15)
- Rhizobium meliloti (strain 1021) (Ensifer meliloti) (Sinorhizobium meliloti): folD1 (Q92T88), folD2 (Q92RY3)
- Rhizorhabdus wittichii (strain DSM 6014 / CCUG 31198 / JCM 15750 / NBRC 105917 / EY 4224 / RW1) (Sphingomonas wittichii): folD1 (A5V4U1), folD2 (A5V807), folD3 (A5VAA8)
- Rhodobacter capsulatus (strain ATCC BAA-309 / NBRC 16581 / SB1003): folD (O68031)
- Rhodococcus jostii (strain RHA1): folD1 (Q0SFQ8), folD2 (Q0S375)
- Rhodopirellula baltica (strain DSM 10527 / NCIMB 13988 / SH1): folD (Q7UNN9)
- Rhodopseudomonas palustris (strain ATCC BAA-98 / CGA009): folD (Q6NCQ6)
- Rhodopseudomonas palustris (strain BisA53): folD (Q07VM6)
- Rhodopseudomonas palustris (strain BisB18): folD (Q21D98)
- Rhodopseudomonas palustris (strain BisB5): folD (Q13DA7)
- Rhodopseudomonas palustris (strain HaA2): folD (Q2J3Z0)
- Rhodopseudomonas palustris (strain TIE-1): folD (B3QA91)
- Rhodospirillum centenum (strain ATCC 51521 / SW): folD (B6IVC0)
- Rhodospirillum rubrum (strain ATCC 11170 / ATH 1.1.1 / DSM 467 / LMG 4362 / NCIMB 8255 / S1): folD (Q2RWY4)
- Rickettsia africae (strain ESF-5): folD (C3PNI9)
- Rickettsia akari (strain Hartford): folD (A8GNK0)
- Rickettsia bellii (strain OSU 85-389): folD (A8GW74)
- Rickettsia bellii (strain RML369-C): folD (Q1RHV0)
- Rickettsia canadensis (strain McKiel): folD (A8EYV5)
- Rickettsia conorii (strain ATCC VR-613 / Malish 7): folD (Q92HY4)
- Rickettsia felis (strain ATCC VR-1525 / URRWXCal2) (Rickettsia azadi): folD (Q4ULM3)
- Rickettsia massiliae (strain Mtu5): folD (A8F1N1)
- Rickettsia peacockii (strain Rustic): folD (C4K0H2)
- Rickettsia prowazekii (strain Madrid E): folD (Q9ZD32)
- Rickettsia rickettsii (strain Iowa): folD (B0BXN7)
- Rickettsia rickettsii (strain Sheila Smith): folD (A8GS71)
- Rickettsia typhi (strain ATCC VR-144 / Wilmington): folD (Q68WL9)
- Rippkaea orientalis (strain PCC 8801 / RF-1) (Cyanothece sp. (strain PCC 8801)): folD (B7JVV5)
- Roseiflexus castenholzii (strain DSM 13941 / HLO8): folD (A7NHA9)
- Roseiflexus sp. (strain RS-1): folD (A5V1H2)
- Roseobacter denitrificans (strain ATCC 33942 / OCh 114) (Erythrobacter sp. (strain OCh 114)) (Roseobacter denitrificans): folD1 (Q167Y9), folD2 (Q160C1), folD3 (Q160C0)
- Rubrobacter xylanophilus (strain DSM 9941 / JCM 11954 / NBRC 16129 / PRD-1): folD1 (Q1AXT3), folD2 (Q1AVQ0), folD3 (Q1AT41)
- Ruegeria pomeroyi (strain ATCC 700808 / DSM 15171 / DSS-3) (Silicibacter pomeroyi): folD1 (Q5LNV2), folD2 (Q5LT54)
- Ruegeria sp. (strain TM1040) (Silicibacter sp.): folD (Q1GE28)
- Ruminiclostridium cellulolyticum (strain ATCC 35319 / DSM 5812 / JCM 6584 / H10) (Clostridium cellulolyticum): folD (B8I761)
- Ruthia magnifica subsp. Calyptogena magnifica: folD (A1AXA0)
- Saccharomyces cerevisiae (strain ATCC 204508 / S288c) (Baker's yeast): ADE3 (P07245), MIS1 (P09440)
- Saccharophagus degradans (strain 2-40 / ATCC 43961 / DSM 17024): folD (Q21JE9)
- Saccharopolyspora erythraea (strain ATCC 11635 / DSM 40517 / JCM 4748 / NBRC 13426 / NCIMB 8594 / NRRL 2338): folD1 (A4FI92), folD2 (A4FP42)
- Salinibacter ruber (strain DSM 13855 / M31): folD (Q2S1I0)
- Salinispora arenicola (strain CNS-205): folD1 (A8LWI0), folD2 (A8M449)
- Salinispora tropica (strain ATCC BAA-916 / DSM 44818 / JCM 13857 / NBRC 105044 / CNB-440): folD1 (A4X776), folD2 (A4XBC7)
- Salmonella agona (strain SL483): folD (B5EYE2)
- Salmonella arizonae (strain ATCC BAA-731 / CDC346-86 / RSK2980): folD (A9MLA4)
- Salmonella choleraesuis (strain SC-B67): folD (Q57S24)
- Salmonella dublin (strain CT_02021853): folD (B5FLQ2)
- Salmonella enteritidis PT4 (strain P125109): folD (B5QUV5)
- Salmonella gallinarum (strain 287/91 / NCTC 13346): folD (B5R6X5)
- Salmonella heidelberg (strain SL476): folD (B4TA94)
- Salmonella newport (strain SL254): folD (B4SXP7)
- Salmonella paratyphi A (strain AKU_12601): folD (B5BCZ5)
- Salmonella paratyphi A (strain ATCC 9150 / SARB42): folD (Q5PCE5)
- Salmonella paratyphi B (strain ATCC BAA-1250 / SPB7): folD (A9MW26)
- Salmonella paratyphi C (strain RKS4594): folD (C0PVJ3)
- Salmonella schwarzengrund (strain CVM19633): folD (B4TN64)
- Salmonella typhi: folD (Q60006)
- Salmonella typhimurium (strain LT2 / SGSC1412 / ATCC 700720): folD (P58688)
- Schizosaccharomyces pombe (strain 972 / ATCC 24843) (Fission yeast): SPBC839.16 (Q8WZJ7), ade9 (O43007)
- Serratia proteamaculans (strain 568): folD (A8GAY2)
- Shewanella amazonensis (strain ATCC BAA-1098 / SB2B): folD (A1S4X3)
- Shewanella baltica (strain OS155 / ATCC BAA-1091): folD (A3D303)
- Shewanella baltica (strain OS185): folD (A6WLP9)
- Shewanella baltica (strain OS195): folD (A9KWH5)
- Shewanella baltica (strain OS223): folD (B8E5F1)
- Shewanella denitrificans (strain OS217 / ATCC BAA-1090 / DSM 15013): folD (Q12L99)
- Shewanella frigidimarina (strain NCIMB 400): folD (Q07ZX6)
- Shewanella halifaxensis (strain HAW-EB4): folD (B0TLV1)
- Shewanella loihica (strain ATCC BAA-1088 / PV-4): folD (A3QFX8)
- Shewanella oneidensis (strain ATCC 700550 / JCM 31522 / CIP 106686 / LMG 19005 / NCIMB 14063 / MR-1): folD (Q8EG21)
- Shewanella pealeana (strain ATCC 700345 / ANG-SQ1): folD (A8H616)
- Shewanella piezotolerans (strain WP3 / JCM 13877): folD (B8CRF9)
- Shewanella putrefaciens (strain CN-32 / ATCC BAA-453): folD (A4Y5I0)
- Shewanella sediminis (strain HAW-EB3): folD (A8FTH7)
- Shewanella sp. (strain ANA-3): folD (A0KYM1)
- Shewanella sp. (strain MR-4): folD (Q0HH99)
- Shewanella sp. (strain MR-7): folD (Q0HTK5)
- Shewanella sp. (strain W3-18-1): folD (A1RL91)
- Shewanella woodyi (strain ATCC 51908 / MS32): folD (B1KLT9)
- Shigella boydii serotype 18 (strain CDC 3083-94 / BS512): folD (B2TTB0)
- Shigella boydii serotype 4 (strain Sb227): folD (Q324Y6)
- Shigella dysenteriae serotype 1 (strain Sd197): folD (Q32JK7)
- Shigella flexneri: folD (Q83SC8)
- Shigella flexneri serotype 5b (strain 8401): folD (Q0T773)
- Shigella sonnei (strain Ss046): folD (Q3Z4P8)
- Shouchella clausii (strain KSM-K16) (Alkalihalobacillus clausii): folD (Q5WCI9)
- Sinorhizobium fredii (strain NBRC 101917 / NGR234): folD (Q6W210)
- Sinorhizobium medicae (strain WSM419) (Ensifer medicae): folD1 (A6U669), folD2 (A6UB98)
- Sodalis glossinidius (strain morsitans): folD (Q2NV44)
- Solibacter usitatus (strain Ellin6076): folD (Q01X76)
- Solidesulfovibrio magneticus (strain ATCC 700980 / DSM 13731 / RS-1) (Desulfovibrio magneticus): folD (C4XLR8)
- Sorangium cellulosum (strain So ce56) (Polyangium cellulosum (strain So ce56)): folD (A9GW22)
- Sphingobium chlorophenolicum: folD (Q8KN38)
- Sphingopyxis alaskensis (strain DSM 13593 / LMG 18877 / RB2256) (Sphingomonas alaskensis): folD (Q1GNH1)
- Spiroplasma citri: folD (Q14NV1)
- Spodoptera frugiperda (Fall armyworm): Q27772
- Staphylococcus aureus (strain COL): folD (Q5HH21)
- Staphylococcus aureus (strain JH1): folD (A6U0N1)
- Staphylococcus aureus (strain JH9): folD (A5IRV0)
- Staphylococcus aureus (strain MRSA252): folD (Q6GI21)
- Staphylococcus aureus (strain MSSA476): folD (Q6GAF0)
- Staphylococcus aureus (strain MW2): folD (Q8NX95)
- Staphylococcus aureus (strain Mu3 / ATCC 700698): folD (A7X0V3)
- Staphylococcus aureus (strain Mu50 / ATCC 700699): folD (Q99V34)
- Staphylococcus aureus (strain N315): folD (Q7A697)
- Staphylococcus aureus (strain NCTC 8325 / PS 47): folD (Q2FZJ6)
- Staphylococcus aureus (strain Newman): folD (A6QFS2)
- Staphylococcus aureus (strain USA300 / TCH1516): folD (A8Z1K5)
- Staphylococcus aureus (strain USA300): folD (Q2FI15)
- Staphylococcus aureus (strain bovine RF122 / ET3-1): folD (Q2YX11)
- Staphylococcus carnosus (strain TM300): folD (B9DQ45)
- Staphylococcus epidermidis (strain ATCC 12228 / FDA PCI 1200): folD (Q8CPP4)
- Staphylococcus epidermidis (strain ATCC 35984 / DSM 28319 / BCRC 17069 / CCUG 31568 / BM 3577 / RP62A): folD (Q5HQA7)
- Staphylococcus haemolyticus (strain JCSC1435): folD (Q4L572)
- Staphylococcus saprophyticus subsp. saprophyticus (strain ATCC 15305 / DSM 20229 / NCIMB 8711 / NCTC 7292 / S-41): folD (Q49WI7)
- Streptococcus agalactiae serotype III (strain NEM316): folD (Q8E6M3)
- Streptococcus agalactiae serotype Ia (strain ATCC 27591 / A909 / CDC SS700): folD (Q3K2M6)
- Streptococcus agalactiae serotype V (strain ATCC BAA-611 / 2603 V/R): folD (Q8E168)
- Streptococcus equi subsp. equi (strain 4047): folD (C0M7V0)
- Streptococcus equi subsp. zooepidemicus (strain H70): folD (C0MD36)
- Streptococcus equi subsp. zooepidemicus (strain MGCS10565): folD (B4U1W4)
- Streptococcus gordonii (strain Challis / ATCC 35105 / BCRC 15272 / CH1 / DL1 / V288): folD (A8AW32)
- Streptococcus mutans serotype c (strain ATCC 700610 / UA159): folD (Q8DVC1)
- Streptococcus pneumoniae (strain ATCC BAA-255 / R6): folD (Q8DQD3)
- Streptococcus pneumoniae serotype 2 (strain D39 / NCTC 7466): folD (Q04L84)
- Streptococcus pneumoniae serotype 4 (strain ATCC BAA-334 / TIGR4): folD (Q97RI9)
- Streptococcus pyogenes serotype M1: folD (Q99YX2)
- Streptococcus pyogenes serotype M12 (strain MGAS2096): folD (Q1JAV4)
- Streptococcus pyogenes serotype M12 (strain MGAS9429): folD (Q1JL04)
- Streptococcus pyogenes serotype M18 (strain MGAS8232): folD (Q7CN13)
- Streptococcus pyogenes serotype M2 (strain MGAS10270): folD (Q1JG29)
- Streptococcus pyogenes serotype M28 (strain MGAS6180): folD (Q48SM7)
- Streptococcus pyogenes serotype M3 (strain ATCC BAA-595 / MGAS315): folD (P0DF88)
- Streptococcus pyogenes serotype M3 (strain SSI-1): folD (P0DF89)
- Streptococcus pyogenes serotype M4 (strain MGAS10750): folD (Q1J5U5)
- Streptococcus pyogenes serotype M49 (strain NZ131): folD (B5XM84)
- Streptococcus pyogenes serotype M5 (strain Manfredo): folD (A2RDM9)
- Streptococcus pyogenes serotype M6 (strain ATCC BAA-946 / MGAS10394): folD (Q5XB24)
- Streptococcus sanguinis (strain SK36): folD (A3CLQ4)
- Streptococcus suis (strain 05ZYH33): folD (A4VTM4)
- Streptococcus suis (strain 98HAH33): folD (A4VZV9)
- Streptococcus thermophilus: folD (P96050)
- Streptococcus thermophilus (strain ATCC BAA-250 / LMG 18311): folD (Q5M583)
- Streptococcus thermophilus (strain ATCC BAA-491 / LMD-9): folD (Q03LK0)
- Streptococcus thermophilus (strain CNRZ 1066): folD (Q5M0P7)
- Streptococcus uberis (strain ATCC BAA-854 / 0140J): folD (B9DUU0)
- Streptomyces avermitilis (strain ATCC 31267 / DSM 46492 / JCM 5070 / NBRC 14893 / NCIMB 12804 / NRRL 8165 / MA-4680): folD1 (Q82QG3), folD2 (Q82HR6)
- Streptomyces coelicolor (strain ATCC BAA-471 / A3(2) / M145): folD (Q9K3J6)
- Streptomyces griseus subsp. griseus (strain JCM 4626 / CBS 651.72 / NBRC 13350 / KCC S-0626 / ISP 5235): folD (B1W3N7)
- Stutzerimonas stutzeri (strain A1501) (Pseudomonas stutzeri): folD (A4VL74)
- Sulfurihydrogenibium sp. (strain YO3AOP1): folD (B2V9R3)
- Sulfurimonas denitrificans (strain ATCC 33889 / DSM 1251) (Thiomicrospira denitrificans (strain ATCC 33889 / DSM 1251)): folD (Q30RJ0)
- Sulfurovum sp. (strain NBC37-1): folD (A6Q815)
- Symbiobacterium thermophilum (strain DSM 24528 / JCM 14929 / IAM 14863 / T): folD (Q67NB1)
- Synechococcus elongatus (strain ATCC 33912 / PCC 7942 / FACHB-805) (Anacystis nidulans R2): folD (Q31Q60)
- Synechococcus sp. (strain ATCC 27144 / PCC 6301 / SAUG 1402/1) (Anacystis nidulans): folD (Q5N421)
- Synechococcus sp. (strain CC9311): folD (Q0IBG9)
- Synechococcus sp. (strain CC9605): folD (Q3AIB3)
- Synechococcus sp. (strain CC9902): folD (Q3AYX2)
- Synechococcus sp. (strain JA-2-3B'a(2-13)) (Cyanobacteria bacterium Yellowstone B-Prime): folD (Q2JQ25)
- Synechococcus sp. (strain JA-3-3Ab) (Cyanobacteria bacterium Yellowstone A-Prime): folD (Q2JT84)
- Synechococcus sp. (strain RCC307): folD (A5GRZ3)
- Synechococcus sp. (strain WH7803): folD (A5GM31)
- Synechocystis sp. (strain ATCC 27184 / PCC 6803 / Kazusa): folD (Q55626)
- Syntrophobacter fumaroxidans (strain DSM 10017 / MPOB): folD (A0LLR2)
- Syntrophomonas wolfei subsp. wolfei (strain DSM 2245B / Goettingen): folD1 (Q0AZF5), folD2 (Q0AWX5)
- Syntrophotalea carbinolica (strain DSM 2380 / NBRC 103641 / GraBd1) (Pelobacter carbinolicus): folD (Q3A1Q7)
- Syntrophus aciditrophicus (strain SB): folD (Q2LUP9)
- Teredinibacter turnerae (strain ATCC 39867 / T7901): folD (C5BI30)
- Thermobifida fusca (strain YX): folD (Q47LR8)
- Thermodesulfovibrio yellowstonii (strain ATCC 51303 / DSM 11347 / YP87): folD (B5YJV1)
- Thermomicrobium roseum (strain ATCC 27502 / DSM 5159 / P-2): folD (B9KZ23)
- Thermoplasma acidophilum (strain ATCC 25905 / DSM 1728 / JCM 9062 / NBRC 15155 / AMRC-C165): folD (Q05213)
- Thermoplasma volcanium (strain ATCC 51530 / DSM 4299 / JCM 9571 / NBRC 15438 / GSS1): folD (Q979W3)
- Thermosipho africanus (strain TCF52B): folD (B7IF42)
- Thermosipho melanesiensis (strain DSM 12029 / CIP 104789 / BI429): folD (A6LP88)
- Thermosynechococcus vestitus (strain NIES-2133 / IAM M-273 / BP-1): folD (Q8DMU0)
- Thermotoga maritima (strain ATCC 43589 / DSM 3109 / JCM 10099 / NBRC 100826 / MSB8): folD (Q9X288)
- Thermotoga petrophila (strain ATCC BAA-488 / DSM 13995 / JCM 10881 / RKU-1): folD (A5ILJ9)
- Thermotoga sp. (strain RQ2): folD (B1LAQ6)
- Thermus thermophilus (strain ATCC 27634 / DSM 579 / HB8): folD (Q5SJ94)
- Thermus thermophilus (strain ATCC BAA-163 / DSM 7039 / HB27): folD (Q72JL7)
- Thioalkalivibrio sulfidiphilus (strain HL-EbGR7): folD (B8GNT6)
- Thiobacillus denitrificans (strain ATCC 25259 / T1): folD (Q3SKX9)
- Tolumonas auensis (strain DSM 9187 / NBRC 110442 / TA 4): folD (C4LG01)
- Treponema denticola (strain ATCC 35405 / DSM 14222 / CIP 103919 / JCM 8153 / KCTC 15104): folD (Q73RS2)
- Treponema pallidum (strain DSM 117211 / Nichols): folD (O83714)
- Treponema pallidum subsp. pallidum (strain SS14): folD (B2S3X1)
- Trichodesmium erythraeum (strain IMS101): folD (Q10X46)
- Trichormus variabilis (strain ATCC 29413 / PCC 7937) (Anabaena variabilis): folD (Q3M9M0)
- Tropheryma whipplei (strain TW08/27) (Whipple's bacillus): folD (Q83HF0)
- Tropheryma whipplei (strain Twist) (Whipple's bacillus): folD (Q83FS2)
- Variovorax paradoxus (strain S110): folD (C5CXD8)
- Verminephrobacter eiseniae (strain EF01-2): folD (A1WJ68)
- Vesicomyosocius okutanii subsp. Calyptogena okutanii (strain HA): folD (A5CVZ6)
- Vibrio atlanticus (strain LGP32) (Vibrio splendidus (strain Mel32)): folD (B7VL71)
- Vibrio campbellii (strain ATCC BAA-1116): folD (A7MT09)
- Vibrio cholerae serotype O1 (strain ATCC 39315 / El Tor Inaba N16961): folD (Q9KQQ6)
- Vibrio cholerae serotype O1 (strain ATCC 39541 / Classical Ogawa 395 / O395): folD (A5F6V4)
- Vibrio parahaemolyticus serotype O3:K6 (strain RIMD 2210633): folD (Q87RB8)
- Vibrio vulnificus (strain CMCP6): folD (Q8DB06)
- Vibrio vulnificus (strain YJ016): folD (Q7MIX2)
- Wigglesworthia glossinidia brevipalpis: folD (Q8D2W0)
- Wolbachia pipientis subsp. Culex pipiens (strain wPip): folD (B3CLT4)
- Wolbachia pipientis wMel: folD (Q73HK3)
- Wolbachia sp. subsp. Brugia malayi (strain TRS): folD (Q5GTK9)
- Wolbachia sp. subsp. Drosophila simulans (strain wRi): folD (C0R2N7)
- Wolinella succinogenes (strain ATCC 29543 / DSM 1740 / CCUG 13145 / JCM 31913 / LMG 7466 / NCTC 11488 / FDC 602W) (Vibrio succinogenes): folD (Q7M8X1)
- Xanthomonas campestris pv. campestris (strain 8004): folD (Q4UVC7)
- Xanthomonas campestris pv. campestris (strain ATCC 33913 / DSM 3586 / NCPPB 528 / LMG 568 / P 25): folD (Q8P8Q4)
- Xanthomonas campestris pv. campestris (strain B100): folD (B0RSB3)
- Xanthomonas citri pv. citri (strain 306): folD (Q8PK86)
- Xanthomonas euvesicatoria pv. vesicatoria (strain 85-10) (Xanthomonas campestris pv. vesicatoria): folD (Q3BSP5)
- Xanthomonas oryzae pv. oryzae (strain KACC10331 / KXO85): folD (Q5H0S4)
- Xanthomonas oryzae pv. oryzae (strain MAFF 311018): folD (Q2P3R1)
- Xanthomonas oryzae pv. oryzae (strain PXO99A): folD (B2SLG3)
- Xylella fastidiosa (strain 9a5c): folD (Q9PAR4)
- Xylella fastidiosa (strain Temecula1 / ATCC 700964): folD (Q87BK4)
- Yersinia enterocolitica serotype O:8 / biotype 1B (strain NCTC 13174 / 8081): folD (A1JNX2)
- Yersinia pestis: folD (Q7CJY7)
- Yersinia pestis (strain Pestoides F): folD (A4TP60)
- Yersinia pestis bv. Antiqua (strain Angola): folD (A9R256)
- Yersinia pestis bv. Antiqua (strain Antiqua): folD (Q1C4U4)
- Yersinia pestis bv. Antiqua (strain Nepal516): folD (Q1CKX8)
- Yersinia pseudotuberculosis serotype I (strain IP32953): folD (Q66DK7)
- Yersinia pseudotuberculosis serotype IB (strain PB1/+): folD (B2K7N4)
- Yersinia pseudotuberculosis serotype O:1b (strain IP 31758): folD (A7FL44)
- Yersinia pseudotuberculosis serotype O:3 (strain YPIII): folD (B1JHI9)
- Zymomonas mobilis subsp. mobilis (strain ATCC 31821 / ZM4 / CP4): folD (Q5NP22)
